Pyrethrins
Homo sapiens, Comparative Toxicogenomics Database, MeSH D011722

Pyrethrins results in decreased expression of mRNA:
- AIFM1, AKT1, APAF1, BAD, BAG1, BAK1, BAX, BID, BIRC5, BNIP3, BNIP3L, CASP1, CASP14, CASP2, CASP6, CD27, CD40, CD40LG, CYCS, DAPK1, FADD, FAS, FASLG, NOD1, PYCARD, TNFRSF25, TNFSF10, TP73, TRADD, TRAF2 (PMID 35321623)

Pyrethrins results in increased expression of mRNA:
- ABL1, BAG3, BCL2L1, BCL2L11, BIK, BNIP3, CASP10, CASP3, CASP4, CFLAR, DFFA, GADD45A, HRK, IL10, LTBR, MCL1, NFKB1, RIPK2, TNFRSF10A, TNFRSF11B, TNFRSF1A, TNFRSF21, XIAP (PMID 35321623)
- CYP2B6, CYP3A4 (PMID 18022748)

Pyrethrins affects the expression of protein:
- BAX, BCL2 (PMID 27939866)

Pyrethrins results in increased activity of protein:
- CASP3, CASP9 (PMID 27939866)

Pyrethrins results in increased cleavage of protein:
- PARP1 (PMID 27939866)

Interactions in context:
- [[Environmental Pollutants results in increased abundance of Pyrethrins] which results in increased abundance of 3-(2,2-dichlorovinyl)-2,2-dimethylcyclopropane carboxylic acid] which results in decreased methylation of KISS1 gene (PMID 36657687)
- [[Environmental Pollutants results in increased abundance of Pyrethrins] which results in increased abundance of 3-(2,2-dichlorovinyl)-2,2-dimethylcyclopropane carboxylic acid] which results in increased secretion of KISS1 protein alternative form (PMID 36657687)
- Pyrethrins binds to and results in increased activity of NR1I2 protein (PMID 21115097)

Effects on cell and tissue processes:
- Pyrethrins affects apoptotic process, in Hep G2 Cells (PMID 35321623)
- Pyrethrins results in increased apoptotic process, in Hep G2 Cells (PMID 27939866)
- Pyrethrins results in decreased cell population proliferation, in Hep G2 Cells (PMID 27939866)
- Pyrethrins results in decreased cellular metabolic process, in Hep G2 Cells (PMID 35321623)
- Pyrethrins results in increased cellular response to DNA damage stimulus, in Hep G2 Cells (PMID 27939866)
- Pyrethrins affects cognition, in Brain (PMID 27773359)
- Pyrethrins results in decreased cognition (PMID 27453326)
- Pyrethrins results in decreased cognition, in Brain (PMID 29648420)
- Pyrethrins results in increased DNA methylation on cytosine within a CG sequence, in Blood Cells (PMID 32679516)
- Pyrethrins results in increased micronucleus organization, in Hep G2 Cells (PMID 35321623)
- Pyrethrins results in increased necrotic cell death, in Hep G2 Cells (PMID 35321623)
- Pyrethrins results in increased reactive oxygen species biosynthetic process, in Hep G2 Cells (PMID 27939866)
- Pyrethrins affects regulation of mitochondrial membrane potential, in Hep G2 Cells (PMID 27939866)
- Pyrethrins results in increased release of cytochrome c from mitochondria, in Hep G2 Cells (PMID 27939866)
- Pyrethrins results in decreased social behavior (PMID 29648420)
